Enzyme: proteasome endopeptidase complex
EC 3.4.25.1
Class: Hydrolases > Acting on peptide bonds (peptidases) > Threonine endopeptidases
Also called: ingensin; macropain; multicatalytic endopeptidase complex; prosome; multicatalytic proteinase (complex); MCP; proteasome; large multicatalytic protease; multicatalytic proteinase; proteasome organelle; alkaline protease; 26S protease; tricorn proteinase; tricorn protease

[Reaction]
Cleavage of peptide bonds with very broad specificity

[Comment]
A 20-S protein composed of 28 subunits arranged in four rings of seven. The outer rings are composed of alpha subunits, but the beta subunits forming the inner rings are responsible for peptidase activity. In eukaryotic organisms there are up to seven different types of beta subunits, three of which may carry the N-terminal threonine residues that are the nucleophiles in catalysis, and show different specificities. The molecule is barrel-shaped, and the active sites are on the inner surfaces. Terminal apertures restrict access of substrates to the active sites. There is evidence that catalytic subunits are replaced by others under some conditions so as to alter the specificity of proteolysis, perhaps optimizing it for the formation of antigenic peptides. A complex of the 20-S proteasome endopeptidase complex with a 19-S regulatory unit is the 26-S proteasome that degrades ubiquitin-protein conjugates. Type example of peptidase family T1.

[Orthologs]
20S proteasome subunit beta 1 (PSMB6, K02738): human PSMB6; budding yeast PRE3; Arabidopsis PBA1
20S proteasome subunit alpha 2 (PSMA2, K02726): human PSMA2; budding yeast PRE8; Arabidopsis PAB1, AT1G79210
20S proteasome subunit alpha 1 (PSMA6, K02730): human PSMA6; budding yeast SCL1; Arabidopsis PAA2, PAA1
20S proteasome subunit beta 11 (PSMB11, K11598): human PSMB11
20S proteasome subunit beta 3 (PSMB3, K02735): human PSMB3; budding yeast PUP3; Arabidopsis PBC1, PBC2
20S proteasome subunit beta 9 (PSMB9, LMP2, K02741): human PSMB9
20S proteasome subunit beta 10 (PSMB10, MECL1, K02733): human PSMB10
proteasome beta subunit (psmB, prcB, K03433)
20S proteasome subunit beta 7 (PSMB4, K02736): human PSMB4; budding yeast PRE4; Arabidopsis PBG1
20S proteasome subunit beta 2 (PSMB7, K02739): human PSMB7; budding yeast PUP1; Arabidopsis PBB1, PBB2
20S proteasome subunit alpha 7 (PSMA3, K02727): human PSMA3; budding yeast PRE10; Arabidopsis PAG1
20S proteasome subunit alpha 5 (PSMA5, K02729): human PSMA5; budding yeast PUP2; Arabidopsis PAE1, PAE2
20S proteasome subunit beta 8 (PSMB8, LMP7, K02740): human PSMB8
20S proteasome subunit beta 4 (PSMB2, K02734): human PSMB2; budding yeast PRE1; Arabidopsis PBD1, PBD2
20S proteasome subunit alpha 3 (PSMA4, K02728): human PSMA4; budding yeast PRE9; Arabidopsis PAC1, AT4G15165
proteasome alpha subunit (psmA, prcA, K03432)
20S proteasome subunit alpha 4 (PSMA7, K02731): human PSMA8, PSMA7; budding yeast PRE6; Arabidopsis PAD1, PAD2
20S proteasome subunit beta 6 (PSMB1, K02732): human PSMB1; budding yeast PRE7; Arabidopsis PBF1
20S proteasome subunit alpha 6 (PSMA1, K02725): human PSMA1; budding yeast PRE5; Arabidopsis PAF2, PAF1
20S proteasome subunit beta 5 (PSMB5, K02737): human PSMB5; budding yeast PRE2; Arabidopsis PBE1, AT3G26340

[History]
EC 3.4.25.1 created 1978 as EC 3.4.24.5, part transferred 1989 to EC 3.4.22.21, transferred 1992 to EC 3.4.99.46, transferred 2000 to EC 3.4.25.1

[References]
Seemuller E et al. Proteasome from Thermoplasma acidophilum: a threonine protease. Science 268:579-82 (1995) PMID:7725107
Coux O et al. Structure and functions of the 20S and 26S proteasomes. Annu Rev Biochem 65:801-47 (1996) PMID:8811196
Groll M et al. Structure of 20S proteasome from yeast at 2.4 A resolution. Nature 386:463-71 (1997) PMID:9087403
Dick TP et al. Contribution of proteasomal beta-subunits to the cleavage of peptide substrates analyzed with yeast mutants. J Biol Chem 273:25637-46 (1998) PMID:9748229
